Indole-3-acetyl-myo-inositol (cpd02412) in ModelSEED biochemistry

formula C16H19NO7, charge 0, mass 337.0; SMILES O=C(Cc1c[nH]c2ccccc12)O[C@@H]1[C@H](O)[C@H](O)[C@@H](O)[C@H](O)[C@H]1O; InChIKey XUACNUJFOIKYPQ-BKQXGZDCSA-N

Synonyms: 1D-1-O-(indol-3-yl)acetyl-myo-inositol; Indol-3-ylacetyl-1D-myo-inositol; Indol-3-ylacetyl-myo-inositol; Indole-3-ylacetyl-myo-inositol; indol-3-yl-acetyl-myo-inositol; indol-3-ylacetyl-1D-myo-inositol; indole-3-acetyl-1D-myo-inositol

KEGG C03868; MetaCyc CPD-165; ChEBI 15711

Formed in:
- L-Inositol + Indole-3-acetyl-beta-1-D-glucoside <=> D-Glucose + Indole-3-acetyl-myo-inositol (rxn03009, EC 2.3.1.72)
- L-Inositol + Indole-3-acetyl-beta-1-D-glucose <=> beta-D-Glucose + Indole-3-acetyl-myo-inositol (rxn15456, EC 2.3.1.72)
- L-Inositol + Indole-3-acetyl-beta-1-D-glucose <=> Indole-3-acetyl-myo-inositol + alpha-D-Glucose (rxn15457, EC 2.3.1.72)
- H2O + 5-O-(Indol-3-ylacetyl-myo-inositol) D-galactoside <=> beta D-Galactose + Indole-3-acetyl-myo-inositol (rxn23839)
- L-Inositol + Indole-3-acetyl-beta-1-D-glucose <=> D-Glucose + Indole-3-acetyl-myo-inositol (rxn39456, EC 2.3.1.72)
- H2O + 5-O-(Indol-3-ylacetyl-myo-inositol) D-galactoside <=> Galactose + Indole-3-acetyl-myo-inositol (rxn48448)
Consumed in:
- UDP-galactose + Indole-3-acetyl-myo-inositol <=> UDP + H+ + 5-O-(Indol-3-ylacetyl-myo-inositol) D-galactoside (rxn03010, EC 2.4.1.156)
- UDP-L-arabinose + Indole-3-acetyl-myo-inositol <=> UDP + H+ + Indol-3-ylacetyl-myo-inositol L-arabinoside (rxn03011, EC 2.4.2.34)
- Indole-3-acetyl-myo-inositol + UDP-L-ARABINOSE <=> UDP + H+ + indole-3-yl-acetyl-myo-inositol 3-L-arabinoside (rxn17624, EC 2.4.2.34)
- H2O + Indole-3-acetyl-myo-inositol => H+ + L-Inositol + Indoleacetate (rxn23838)
- Indole-3-acetyl-myo-inositol + UDP-D-galactopyranose <=> UDP + H+ + 5-O-(Indol-3-ylacetyl-myo-inositol) D-galactoside (rxn42307, EC 2.4.1.156)
- UDP-L-arabinose + Indole-3-acetyl-myo-inositol <=> UDP + H+ + indole-3-yl-acetyl-myo-inositol 3-L-arabinoside (rxn47784, EC 2.4.2.34)
- UDP-L-arabinose + Indole-3-acetyl-myo-inositol <=> UDP + H+ + (indol-3-yl)acetyl-myo-inositol 3-L-arabinoside (rxn49282)
- Indole-3-acetyl-myo-inositol + UDP-D-galactopyranose <=> UDP + H+ + 5-O-(indol-3-ylacetyl)-myo-inositol D-galactoside (rxn49391)